Pathway: putrescine biosynthesis via L-ornithine pathway
Organism: Trypanosoma brucei brucei

Class: Amine and polyamine biosynthesis

Sub-pathway: putrescine from L-ornithine
Step 1 of 1: Ornithine decarboxylase, UniProt P07805, EC 4.1.1.17
  L-ornithine + H(+) = putrescine + CO2 [RHEA:22964] PMID:10985770
  Cofactors: pyridoxal 5'-phosphate
  Regulation: Inhibited by antizyme (AZ) in response to polyamine levels. AZ inhibits the assembly of the functional homodimer by binding to ODC monomers and targeting them for ubiquitin-independent proteolytic destruction by the 26S proteasome.
  Function: Catalyzes the first and rate-limiting step of polyamine biosynthesis that converts ornithine into putrescine, which is the precursor for the polyamines, spermidine and spermine. Polyamines are essential for cell proliferation and are implicated in cellular processes, ranging from DNA replication to apoptosis.
  Evidence for the pathway: curator inference (PMID:3036823)
